Caption: During insulin deficiency, glucose uptake into cells is limited, and there is a need for an alternative energy substrate. The breakdown of non-esterified fatty acids allows the entry of fatty acid CoA to enter the tricarboxylic acid cycle, thus generating ATP. However, excess fatty acid CoA production leads to the production of acetoacetate (a ketoacid) and beta-hydroxybutyrate (a hydroxyl-acid), causing ketoacidosis in periods of extended insulin deficiency.
Paper: Blood Ketones: Measurement, Interpretation, Limitations, and Utility in the Management of Diabetic Ketoacidosis. Ketan Dhatariya. Rev Diabet Stud. 2016 Winter;13(4):217-225. PMC5734222, F1
Pathway figure: Blood Ketones: Measurement, Interpretation, Limitations, and Utility in the Management of Diabetic Ketoacidosis
